Prdx6 (MGI:MGI:894320)
GO-CAM causal activity model. Organism: Mus musculus.

Annotated activities:
- Prdx6 acts causally upstream of or within response to reactive oxygen species [mutant phenotype: PMID 12732627]
- Prdx6 acts causally upstream of or within bleb assembly (occurs in osteoblast) [mutant phenotype: PMID 17135244]
- Prdx6 has peroxidase activity [mutant phenotype: PMID 12732627]
Other statements:
- Prdx6 (located in cytosol (part of peritoneal macrophage)) [direct assay: PMID 12732627]
- Prdx6 (located in mitochondrion) [high throughput direct assay: PMID 18614015]